Kinetic measurements of one enzymatic reaction
Penicillium janthinellum: penicillopepsin (EC 3.4.23.20), pepA (P78735). Source: Penicillopepsin-JT2, a recombinant enzyme from Penicillium janthinellum and the contribution of a hydrogen bond in subsite S3 to k(cat) (PMID 10850809).
  - forward direction; rate law Michaelis-Menten; recombinant; pH 5, 24.95 °C; concentration(unknown compound) 0.0005 to 0.3 mg/ml, Km(N-Acetyl-Ala-Lys-p-nitrophenylalanyl-Ala-Ala-amide) 0.00041 M, kcat 0.3 s^-1
  - forward direction

Reaction: H2O + N-Acetyl-Ala-Lys-p-nitrophenylalanyl-Ala-Ala-amide <-> N-Acetyl-Ala-Lys + p-Nitrophenylalanyl-Ala-Ala-amide (SABIO-RK)